(19Z,22Z,25Z,28Z)-tetratriacontatetraenoyl-CoA (cpd40419) in ModelSEED biochemistry

formula C55H90N7O17P3S, charge -4; SMILES CCCCC/C=C\C/C=C\C/C=C\C/C=C\CCCCCCCCCCCCCCCCCC(=O)SCCNC(=O)CCNC(=O)[C@H](O)C(C)(C)COP(=O)([O-])OP(=O)([O-])OC[C@H]1O[C@@H](n2cnc3c(N)ncnc32)[C@H](O)[C@@H]1OP(=O)([O-])[O-]; InChIKey RUPACIGRXCXRPD-HCKQOBBTSA-J

Synonyms: (19Z,22Z,25Z,28Z)-tetratriacontatetraenoyl-coenzyme A(4-); 3'-phosphonatoadenosine 5'-{3-[(3R)-3-hydroxy-2,2-dimethyl-4-({3-[(2-{[(19Z,22Z,25Z,28Z)-tetratriaconta-19,22,25,28-tetraenoyl]sulfanyl}ethyl)amino]-3-oxopropyl}amino)-4-oxobutyl] diphosphate}; C34:4(omega-6)-CoA(4-); all-cis-(omega-6)-tetratriacontatetranoyl-CoA(4-)

ChEBI 74291

Formed in:
- NADPH + H+ + (2E,19Z,22Z,25Z,28Z)-tetratriacontapentaenoyl-CoA => NADP + (19Z,22Z,25Z,28Z)-tetratriacontatetraenoyl-CoA (rxn50979)
Consumed in:
- H+ + Malonyl-CoA + (19Z,22Z,25Z,28Z)-tetratriacontatetraenoyl-CoA <=> CoA + CO2 + 3-oxo-(21Z,24Z,27Z,30Z)-hexatriacontatetraenoyl-CoA (rxn50572)